Role of the Rfc4-Rpa1 interaction in DNA replication and DNA damage checkpoint signaling
Rfc4 Interacts with Rpa1 and Is Required for Both DNA Replication and DNA Damage Checkpoints in Saccharomyces cerevisiae. Hee-Sook Kim, et al. Mol Cell Biol. 2001 Jun;21(11):3725-3737. PMC87010, FIG. 8

Role of the Rfc4-Rpa1 interaction in DNA replication and DNA damage checkpoint signaling. (Left) The DNA polymerase switch during lagging-strand synthesis is shown. The model proposes that a direct interaction between Rpa1N, bound to the lagging strand, and Rfc4 is required to target RFC to the primer-template junction. Bound RFC then displaces polymerase α, loads the PCNA sliding clamp, and allows processive DNA synthesis by polymerase δ. This reaction fails in the presence of Rfc4-2 and Rfa1-Y29H, resulting in synthetic lethality. (Right) The DNA damage response at a UV-induced lesion is shown. Again, a direct interaction between Rpa1N, bound at the processed lesion, and Rfc4 is required to target the Rad24–Rfc2-5 complex to the primer-template junction. This complex loads the Rad17-Mec3-Ddc1 sliding clamp and activates the signal transduction pathway. This reaction is compromised in the presence of either Rfc4-2 or Rpa1-Y29H, resulting in partially defective checkpoint signaling.

Automatic matches of the figure's words to Homo sapiens gene names (unchecked): PCNA, POLA1, POLD1, RAD17, RFC1, RFC2, RFC3, RFC4, RFC5, RPA1, RPA2, RPA3
